12 reactions in ModelSEED biochemistry, ordered through shared intermediates.

1. rxn23978 | RXN-4722.c | Zeatin + UDP-GLUCOSE <=> UDP + H+ + trans-zeatin-9-N-glucoside | EC 2.4.1.-; dG'0 -2.1 +/- 0.5 kcal/mol (eQuilibrator)
2. rxn23979 | RXN-4722.c.metaexp.CPD-12575 | UDP-glucose + Zeatin <=> UDP + H+ + trans-zeatin-9-N-glucoside | EC 2.4.1.-; dG'0 -1.4 +/- 0.6 kcal/mol (eQuilibrator)
3. rxn23983 | RXN-4725.c | Dihydrozeatin + UDP-GLUCOSE <=> UDP + H+ + dihydrozeatin-9-N-glucoside | EC 2.4.1.-; dG'0 -2.1 +/- 0.5 kcal/mol (eQuilibrator)
4. rxn23984 | RXN-4725.c.metaexp.CPD-12575 | UDP-glucose + Dihydrozeatin <=> UDP + H+ + dihydrozeatin-9-N-glucoside | EC 2.4.1.-; dG'0 -1.4 +/- 0.6 kcal/mol (eQuilibrator)
5. rxn23988 | RXN-4728.c | N6-Dimethylallyladenine + UDP-GLUCOSE <=> UDP + H+ + isopentenyladenine-9-N-glucoside | EC 2.4.1.-; dG'0 -2.1 +/- 0.5 kcal/mol (eQuilibrator)
6. rxn23989 | RXN-4728.c.metaexp.CPD-12575 | UDP-glucose + N6-Dimethylallyladenine <=> UDP + H+ + isopentenyladenine-9-N-glucoside | EC 2.4.1.-; dG'0 -1.4 +/- 0.6 kcal/mol (eQuilibrator)
7. rxn23992 | RXN-4730.c | N-Benzyladenine + UDP-GLUCOSE <=> UDP + H+ + benzyladenine-9-N-glucoside | EC 2.4.1.-; dG'0 -2.1 +/- 0.5 kcal/mol (eQuilibrator)
8. rxn23993 | RXN-4730.c.metaexp.CPD-12575 | UDP-glucose + N-Benzyladenine <=> UDP + H+ + benzyladenine-9-N-glucoside | EC 2.4.1.-; dG'0 -1.4 +/- 0.6 kcal/mol (eQuilibrator)
9. rxn23996 | RXN-4732.c | Kinetin + UDP-GLUCOSE <=> UDP + H+ + kinetin-9-N-glucoside | EC 2.4.1.-; dG'0 -2.1 +/- 0.5 kcal/mol (eQuilibrator)
10. rxn23997 | RXN-4732.c.metaexp.CPD-12575 | UDP-glucose + Kinetin <=> UDP + H+ + kinetin-9-N-glucoside | EC 2.4.1.-; dG'0 -1.4 +/- 0.6 kcal/mol (eQuilibrator)
11. rxn24000 | RXN-4734.c | cis-Zeatin + UDP-GLUCOSE <=> UDP + H+ + cis-zeatin-9-N-glucoside | EC 2.4.1.-; dG'0 -2.1 +/- 0.5 kcal/mol (eQuilibrator)
12. rxn24001 | RXN-4734.c.metaexp.CPD-12575 | UDP-glucose + cis-Zeatin <=> UDP + H+ + cis-zeatin-9-N-glucoside | EC 2.4.1.-; dG'0 -1.4 +/- 0.6 kcal/mol (eQuilibrator)

The MetaCyc pathway above is cytokinins 9-N-glucoside biosynthesis.
Classes: Cytokinin Biosynthesis; Plant Hormone Biosynthesis; Hormone Biosynthesis; Metabolic Clusters